# 3-oxoacyl-[acyl-carrier-protein] synthase I  (3-oxoacyl-[acyl-carrier-protein] synthase 1, fabB, UniProt P0A953)

Organism: Escherichia coli K-12
EC: 2.3.1.41

## Function
Involved in catalytic activity. Catalyzes the condensation reaction of fatty acid synthesis by the addition to an acyl acceptor of two carbons from malonyl-ACP. Specific for elongation from C-10 to unsaturated C-16 and C-18 fatty acids.

## Reactions catalysed
a malonyl-[acp] + a malonyl-[acp] methyl ester + Hydrogen Ion => Carbon dioxide + a holo-[acyl-carrier protein] + 3-Ketoglutaryl-[acp] methyl ester